Reaction: coenzyme M-coenzyme B heterodisulfide (MNXM1145) + 2 a reduced factor 420 (MNXM5291) + 2 Oxidized-ferredoxins (MNXM588581) = coenzyme M (MNXM399) + 2 Reduced-ferredoxins (MNXM681091) + 2 an oxidized factor 420 (MNXM737667) + coenzyme B (MNXM921)
Not balanced or not checked.

The same reaction in each source database:
- ModelSEED: 4 H+ + CoM + HTP + 2 Oxidized-Factor-F420 + 2 Reduced-ferredoxins = CoM-S-S-CoB + 2 Oxidized-ferredoxins + 2 Reduced-Factor-F420

Names: coenzyme F420:CoB-CoM heterodisulfide,ferredoxin reductase
EC numbers: 1.8.98.4 (coenzyme F420:CoB-CoM heterodisulfide,ferredoxin reductase)
Source identifiers: ModelSEED rxn43076
MetaNetX MNXR184949
